Drug: Imafen hydrochloride (USAN)
KEGG drug D04507

Properties:
Formula: C11H13N3. HCl
Exact mass: 223.0876
Mol weight: 223.70

Efficacy:
Antidepressant

Cross-references:
CAS: 53361-24-3
PubChem: 47206355
LigandBox: D04507
J-GLOBAL: J244.889K
